MNXR170736: galactosylgalactosylxylosylprotein 3-beta-glucuronosyltransferase

Reaction: 3-O-(beta-D-galactosyl-(1->3)-beta-D-galactosyl-(1->4)-beta-D-2-O-phosphoxylosyl)-L-seryl-[protein] (MNXM1090915) + UDP-alpha-D-glucuronate (MNXM1104890) = 3-O-[beta-D-GlcA-(1->3)-beta-D-Gal-(1->3)-beta-D-Gal-(1->4)-beta-D-2-O-P-Xyl]-L-seryl-[protein] (MNXM1090916) + UDP (MNXM1102128)
Not balanced or not checked.
EC numbers: 2.4.1.135 (galactosylgalactosylxylosylprotein 3-beta-glucuronosyltransferase)

The same reaction in each source database:
- Rhea 56508: 3-O-(beta-D-galactosyl-(1->3)-beta-D-galactosyl-(1->4)-beta-D-2-O-phosphoxylosyl)-L-seryl-[protein] + UDP-alpha-D-glucuronate = 3-O-[beta-D-GlcA-(1->3)-beta-D-Gal-(1->3)-beta-D-Gal-(1->4)-beta-D-2-O-P-Xyl]-L-seryl-[protein] + UDP + H(+)
